cis-methoxy1-trehalose-monomyclolate-phosphate (cpd16944) in ModelSEED biochemistry

formula C97H188O17P, charge -1, mass 1655.0

Formed in:
- H+ + Trehalose 6-phosphate + cis-cyclopropane-methoxy-meroacid-1-mycolate-ppm <=> cis-methoxy1-trehalose-monomyclolate-phosphate + Polyprenyl-mannose (rxn13555)
Consumed in:
- H2O + cis-methoxy1-trehalose-monomyclolate-phosphate <=> Phosphate + H+ + cis-methoxy1-trehalose-monomyclolate (rxn13550)